Pathway: 1-deoxy-D-xylulose 5-phosphate biosynthesis
Organism: Phenylobacterium zucineum (strain HLK1)

Class: Metabolic intermediate biosynthesis

Sub-pathway: 1-deoxy-D-xylulose 5-phosphate from D-glyceraldehyde 3-phosphate and pyruvate
Step 1 of 1: 1-deoxy-D-xylulose-5-phosphate synthase, gene dxs (PHZ_c0912), UniProt B4RGW0, EC 2.2.1.7
  D-glyceraldehyde 3-phosphate + pyruvate + H(+) = 1-deoxy-D-xylulose 5-phosphate + CO2 [RHEA:12605]
  Cofactors: Mg(2+), thiamine diphosphate
  Function: Catalyzes the acyloin condensation reaction between C atoms 2 and 3 of pyruvate and glyceraldehyde 3-phosphate to yield 1-deoxy-D-xylulose-5-phosphate (DXP).
  Evidence for the pathway: by sequence model
